Reaction catalysed:
- (S)-lactaldehyde + NADP(+) = methylglyoxal + NADPH + H(+)
Rhea reactions: (S)-lactaldehyde + NADP(+) = methylglyoxal + NADPH + H(+) (RHEA:21748)

Swiss-Prot proteins (3 in 3 organisms):
- Bacillus subtilis (strain 168): yvgN (O32210)
- Candida albicans (strain SC5314 / ATCC MYA-2876) (Yeast): GRP2 (P83775)
- Saccharomyces cerevisiae (strain ATCC 204508 / S288c) (Baker's yeast): GRE2 (Q12068)

This is EC 1.1.1.283, methylglyoxal reductase (NADPH).
Other names: lactaldehyde dehydrogenase (NADP(+)); methylglyoxal reductase (NADPH-dependent)
Class: Oxidoreductases (EC 1.-.-.-) > Acting on the CH-OH group of donors (EC 1.1.-.-) > With NAD(+) or NADP(+) as acceptor (EC 1.1.1.-)
Comments:
- The enzyme from the yeast Saccharomyces cerevisiae catalyzes the reduction of a keto group in a number of compounds, forming enantiopure products.
- Among the substrates are methylglyoxal (which is reduced to (S)-lactaldehyde), 3-methylbutanal, hexane-2,5-dione and 3-chloro-1-phenylpropan-1-one.
- The enzyme differs from EC 1.1.1.78 which is found in mammals, by its cosubstrate requirement, reaction direction, and enantiomeric preference.
